Reaction: NAD+ + H2O + trans-2-Nonenal <-> NADH + H+ + trans-2-Nonenoic acid (SABIO-RK)
MetaNetX Reaction: MNXR172747

Homo sapiens: aldehyde dehydrogenase (NAD+) (EC 1.2.1.3), ALDH7A1 (P49419). Source: Aldehyde dehydrogenase 7A1 (ALDH7A1) is a novel enzyme involved in cellular defense against hyperosmotic stress (PMID 20207735).
  - trans-2-Nonenal + H2O + NAD+ => trans-2-Nonenoic acid + H+ + NADH; rate law Michaelis-Menten; recombinant; pH 8, 25 °C; Vmax 5.817e-07 ± 1.5e-08 mol s^-1 g^-1, Vmax/Km(trans-2-Nonenal) 0.1097 l g^-1 s^-1, Km(trans-2-Nonenal) 5.3e-06 ± 7e-07 M, concentration(NAD+) 0.001 M